Pathway: glycine biosynthesis
Organism: Thermotoga neapolitana (strain ATCC 49049 / DSM 4359 / NBRC 107923 / NS-E)

Class: Amino-acid biosynthesis

Sub-pathway: glycine from L-serine
Step 1 of 1: Serine hydroxymethyltransferase, gene glyA (CTN_1864), UniProt B9KAQ7, EC 2.1.2.1
  (6R)-5,10-methylene-5,6,7,8-tetrahydrofolate + glycine + H2O = (6S)-5,6,7,8-tetrahydrofolate + L-serine [RHEA:15481]
  Cofactors: pyridoxal 5'-phosphate
  Location: Cytoplasm
  Function: Catalyzes the reversible interconversion of serine and glycine with tetrahydrofolate (THF) serving as the one-carbon carrier. This reaction serves as the major source of one-carbon groups required for the biosynthesis of purines, thymidylate, methionine, and other important biomolecules. Also exhibits THF-independent aldolase activity toward beta-hydroxyamino acids, producing glycine and aldehydes, via a retro-aldol mechanism.
  Evidence for the pathway: by sequence model
